L-serine biosynthesis in Burkholderia lata (strain ATCC 17760 / DSM 23089 / LMG 22485 / NCIMB 9086 / R18194 / 383)

Class: Amino-acid biosynthesis

Sub-pathway: L-serine from 3-phospho-D-glycerate
Step 2 of 3: Phosphoserine aminotransferase, gene serC (Bcep18194_A4155), UniProt Q39IG4, EC 2.6.1.52
  O-phospho-L-serine + 2-oxoglutarate = 3-phosphooxypyruvate + L-glutamate [RHEA:14329]
  4-(phosphooxy)-L-threonine + 2-oxoglutarate = (R)-3-hydroxy-2-oxo-4-phosphooxybutanoate + L-glutamate [RHEA:16573]
  Cofactors: pyridoxal 5'-phosphate
  Location: Cytoplasm
  Evidence for the pathway: by sequence model
